Pathway figure: Signaling pathway depicting the potential for TG2 to serve as a sTREM2 receptor and inhibit the RhoA/ROCK/GSK3B pathway
Paper: RhoA/ROCK/GSK3β Signaling: A Keystone in Understanding Alzheimer’s Disease. Milan M. Medd, et al. Curr Issues Mol Biol. 2025 Feb;47(2). PMC11854763, F3

Caption: A signaling pathway depicting the potential for TG2 to serve as a sTREM2 receptor and inhibit the RhoA/ROCK/GSK3β pathway. A potential adaptor molecule is shown, as TG2 lacks a transmembrane domain. However, what this adaptor protein is, and if there truly is an adaptor protein altogether, is still under investigation
